A KEGG ortholog group

Name of this ortholog: heme transport system permease protein
KEGG ortholog K25133
Symbol: hmuU, phuU, bhuU, hemU

Genes in model organisms:
* Pseudomonas aeruginosa PAO1: PA4707
